MNXR176816: RXN-4541.c

Reaction: aldehydo-D-ribose + cis-zeatin = 9-ribosyl-cis-zeatin + H2O
Mass and charge balanced.
Compounds:
- aldehydo-D-ribose (MNXM732918; chebi:47014), C5H10O5, charge 0, SMILES O=C[C@H](O)[C@H](O)[C@H](O)CO
- cis-zeatin (MNXM733190; chebi:46570), C10H13N5O, charge 0, SMILES C/C(=C/CNC1=NC=NC2=C1N=CN2)CO
- 9-ribosyl-cis-zeatin (MNXM735364; chebi:20833), C15H21N5O5, charge 0, SMILES C/C(=C/CNC1=NC=NC2=C1N=CN2[C@@H]1O[C@H](CO)[C@@H](O)[C@H]1O)CO
- H2O (WATER; mnx:WATER), H2O, charge 0, SMILES [H]O[H]

The same reaction in each source database:
- ModelSEED rxn23957 (RXN-4541.c): H2O + cis-Zeatin riboside = cis-Zeatin + RIBOSE
